(+)-Menthofuran (cpd18008) in ModelSEED biochemistry

formula C10H14O, charge 0; SMILES Cc1coc2c1CC[C@@H](C)C2; InChIKey YGWKXXYGDYYFJU-SSDOTTSWSA-N

Synonyms: (+)-3,9-epoxy-p-mentha-3,8-diene; (6R)-3,6-dimethyl-4,5,6,7-tetrahydro-1-benzofuran; (R)-4,5,6,7-tetrahydro-3,6-dimethylbenzofuran; (R)-Menthofuran; (R)-menthofuran; menthofuran

KEGG C18025; MetaCyc CPD-4981; ChEBI 6750

Formed in:
- NADPH + O2 + H+ + Pulegone => 2 H2O + NADP + (+)-Menthofuran (rxn14129, EC 1.14.13.104)
- 2 NADPH + O2 + Pulegone => 2 H2O + 2 NADP + (+)-Menthofuran (rxn28306)
- O2 + Pulegone + Reduced flavin <=> 2 H2O + H+ + Flavin + (+)-Menthofuran (rxn44698, EC 1.14.14.143)
- O2 + Pulegone + reduced [NADPH--hemoprotein reductase] <=> 2 H2O + H+ + (+)-Menthofuran + oxidized [NADPH--hemoprotein reductase] (rxn49693)